Organism: Prochlorococcus marinus (strain NATL2A)

Sub-pathway: protein N(6)-(lipoyl)lysine from octanoyl-[acyl-carrier-protein]
Step 1 of 2: Octanoyltransferase, gene lipB (PMN2A_1736), UniProt Q46H10, EC 2.3.1.181
  octanoyl-[ACP] + L-lysyl-[protein] = N(6)-octanoyl-L-lysyl-[protein] + holo-[ACP] + H(+) [RHEA:17665]
  Location: Cytoplasm
  Function: Catalyzes the transfer of endogenously produced octanoic acid from octanoyl-acyl-carrier-protein onto the lipoyl domains of lipoate-dependent enzymes. Lipoyl-ACP can also act as a substrate although octanoyl-ACP is likely to be the physiological substrate.
  Evidence for the pathway: by sequence model

Pathway: protein lipoylation via endogenous pathway (protein modification) in Prochlorococcus marinus (strain NATL2A).
